RNU6-177P (Homo sapiens): relations recorded in Comparative Toxicogenomics Database

RNU6-177P is affected by herbicide [PMID 28711546].